A KEGG ortholog group

Reactions catalysed:
Acetyl-CoA + L-Glutamate <=> CoA + N-Acetyl-L-glutamate (R00259)

Pathways:
Arginine biosynthesis (map00220)
Metabolic pathways (map01100)
Biosynthesis of secondary metabolites (map01110)
2-Oxocarboxylic acid metabolism (map01210)
Biosynthesis of amino acids (map01230)

Modules:
Ornithine biosynthesis, glutamate => ornithine (M00028)

Functional classification:
Enzymes > 2. Transferases > 2.3  Acyltransferases > 2.3.1  Transferring groups other than aminoacyl groups > 2.3.1.1  this ortholog

The ortholog described above: amino-acid N-acetyltransferase
KEGG ortholog K00619
Symbol: argA
EC: 2.3.1.1

Genes in model organisms:
Mycobacterium tuberculosis H37Rv: argA

Cross-references:
COG: COG1246
GO: 0004042

References:
Errey JC and Blanchard JS. Functional characterization of a novel ArgA from Mycobacterium tuberculosis. J Bacteriol 187:3039-44 (2005) doi:10.1128/JB.187.9.3039-3044.2005
